One subsystem of OptFlux repository model iBT721, a genome-scale metabolic model of Lactiplantibacillus plantarum WCFS1: 1 reaction and 1 gene.

1. phosphoserine transaminase, EC 2.6.1.52
   3 Phosphohydroxypyruvate + L Glutamate => 2 Oxoglutarate + O Phospho L serine  (cytosol)
   Genes: lp_0204

Subsystem: Glycine and Serine Metabolism